Organism: Mus musculus

Ligands in cell-cell communication lists:
- Sema3a (Semaphorin-3A): listed by CellChatDB v2, LIANA mouse consensus; SEMA3 signalling; secreted signaling; PMID 27533782
- Sema3b (Semaphorin-3B): listed by CellChatDB v2, LIANA mouse consensus; SEMA3 signalling; secreted signaling; PMID 27533782
- Sema3c (Semaphorin-3C): listed by CellChatDB v2, LIANA mouse consensus; SEMA3 signalling; secreted signaling; PMID 27533782
- Sema3d (Semaphorin-3D): listed by CellChatDB v2, LIANA mouse consensus; SEMA3 signalling; secreted signaling; PMID 27533782
- Sema4a (Semaphorin-4A): listed by CellChatDB v2, LIANA mouse consensus; SEMA4 signalling; cell-cell contact; PMID 27533782

Receptor: Nrp1+Plxna2